4-Methoxy-2,2'-bipyrrole-5-carbaldehyde + 2-Methyl-3-n-amyl-pyrrole + ATP <=> Prodigiosin + ADP + Orthophosphate
KEGG reaction R11662

[Equation]
4-Methoxy-2,2'-bipyrrole-5-carbaldehyde + 2-Methyl-3-n-amyl-pyrrole + ATP <=> Prodigiosin + ADP + Orthophosphate

[Compounds]
- ATP (C00002, C10H16N5O13P3)
- ADP (C00008, C10H15N5O10P2)
- Orthophosphate (C00009, H3PO4)
- Prodigiosin (C21565, C20H25N3O)
- 4-Methoxy-2,2'-bipyrrole-5-carbaldehyde (C21570, C10H10N2O2)
- 2-Methyl-3-n-amyl-pyrrole (C21572, C10H17N)

[Pathways]
- Prodigiosin biosynthesis (map00333)
- Metabolic pathways (map01100)
- Biosynthesis of secondary metabolites (map01110)

[Modules]
- Prodigiosin biosynthesis, L-proline => prodigiosin (M00837)

[Orthologs]
- prodigiosin/undecylprodigiosin synthetase (pigC, redH, K21787)

[References]
- Williamson NR et al. Biosynthesis of the red antibiotic, prodigiosin, in Serratia: identification of a novel 2-methyl-3-n-amyl-pyrrole (MAP) assembly pathway, definition of the terminal condensing enzyme, and implications for undecylprodigiosin biosynthesis in Streptomyces. Mol Microbiol 56:971-89 (2005) PMID:15853884
